Enzyme: nicotinamide phosphoribosyltransferase
EC 2.4.2.12
Class: Transferases > Glycosyltransferases > Pentosyltransferases
Systematic name: nicotinamide-D-ribonucleotide:diphosphate phospho-alpha-D-ribosyltransferase
Also called: NMN pyrophosphorylase; nicotinamide mononucleotide pyrophosphorylase; nicotinamide mononucleotide synthetase; NMN synthetase; nicotinamide-nucleotide:diphosphate phospho-alpha-D-ribosyltransferase

[Reaction]
* nicotinamide D-ribonucleotide + diphosphate = nicotinamide + 5-phospho-alpha-D-ribose 1-diphosphate

[Reactions in KEGG]
* Nicotinamide D-ribonucleotide + Diphosphate <=> Nicotinamide + 5-Phospho-alpha-D-ribose 1-diphosphate (R01271)

[Substrates]
* nicotinamide D-ribonucleotide; diphosphate

[Products]
* nicotinamide; 5-phospho-alpha-D-ribose 1-diphosphate

[Pathways]
* Nicotinate and nicotinamide metabolism (map00760)
* Metabolic pathways (map01100)

[Orthologs]
* nicotinamide phosphoribosyltransferase (NAMPT, K03462): human NAMPT

[History]
* EC 2.4.2.12 created 1961

[References]
* PREISS J and HANDLER P. Enzymatic synthesis of nicotinamide mononucleotide. J Biol Chem 225:759-70 (1957) PMID:13416279
